Equation: 2-amino-6-acetyl-3,7,8,9-tetrahydro-3H-pyrimido[4,5-b][1,4]diazepin-4-one + glutathione disulfide + H2O = 6-pyruvoyl-5,6,7,8-tetrahydropterin + 2 glutathione
Left side:
- 2-amino-6-acetyl-3,7,8,9-tetrahydro-3H-pyrimido[4,5-b][1,4]diazepin-4-one [6-acetyl-2-amino-3,7,8,9-tetrahydropyrimido[4,5-b][1,4]diazepin-4-one]: CHEBI:27714; formula C9H11N5O2, charge 0; SMILES CC(=O)C1=Nc2c(nc(N)[nH]c2=O)NCC1
- glutathione disulfide [glutathione disulfide(2−)]: CHEBI:58297; formula C20H30N6O12S2, charge -2; SMILES [NH3+][C@@H](CCC(=O)N[C@@H](CSSC[C@H](NC(=O)CC[C@H]([NH3+])C(=O)[O-])C(=O)NCC(=O)[O-])C(=O)NCC(=O)[O-])C(=O)[O-]
- H2O [water]: CHEBI:15377; formula H2O, charge 0; SMILES O
Right side:
- 6-pyruvoyl-5,6,7,8-tetrahydropterin [(R)-dyspropterin]: CHEBI:136564; formula C9H11N5O3, charge 0; SMILES CC(=O)C(=O)[C@H]1CNc2nc(N)[nH]c(=O)c2N1
- 2 x glutathione [glutathionate(1−)]: CHEBI:57925; formula C10H16N3O6S, charge -1; SMILES [NH3+][C@@H](CCC(=O)N[C@@H](CS)C(=O)NCC(=O)[O-])C(=O)[O-]
Reaction SMILES (left to right): CC(=O)C1=NC2=C(N=C(N)NC2=O)NCC1.[NH3+][C@@H](CCC(=O)N[C@@H](CSSC[C@H](NC(=O)CC[C@H]([NH3+])C(=O)[O-])C(=O)NCC(=O)[O-])C(=O)NCC(=O)[O-])C(=O)[O-].[H]O[H]>>[H][C@]1(C(=O)C(C)=O)CNC2=C(N1)C(=O)NC(N)=N2.[NH3+][C@@H](CCC(=O)N[C@@H](CS)C(=O)NCC(=O)[O-])C(=O)[O-].[NH3+][C@@H](CCC(=O)N[C@@H](CS)C(=O)NCC(=O)[O-])C(=O)[O-]
Status: approved, chemically balanced.

Enzymes curated in Swiss-Prot (1 proteins, 1 organisms):
- Drosophila melanogaster (Fruit fly): se (Q9VSL3; experimental; PMID:16712527)

Literature: PMID:6438092, PMID:16712527

Enzyme classification: EC 1.5.4.1, pyrimidodiazepine synthase
Gene Ontology function: GO:0004734 pyrimidodiazepine synthase activity
Cross-references: MetaCyc 1.5.4.1-RXN; KEGG R03984
Rhea entry RHEA:10720.
